# rpsP to ylqC operon

Organism: Bacillus subtilis 168
Source: SubtiWiki

Genes in order:
1. rpsP (BSU_15990): ribosomal protein S16 (bS16)
2. ylqC

Sigma factor: sigA
Negative regulation: stringent response
